Pathway figure: HIF-1A and HIF-2A inhibition combined with targeted treatment, radiation, and chemotherapy
Paper: Investigating hypoxia-inducible factor signaling in cancer: Mechanisms, clinical implications, targeted therapeutic strategies, and resistance. Abdul Halim Shaikat, et al. Cancer Pathog Ther. 2026 May;4(3). PMC12925099, F8
Automatic matches of the figure's words to Mus musculus gene names (unchecked): ras, Mtor, Hif1a, Epo, Bax

Caption: HIF-1α and HIF-2α inhibition combined with targeted treatment, radiation, and chemotherapy. Chemotherapies such as 5-FU and cisplatin can damage DNA and induce cancer cell death. Radiation therapy can cause apoptosis of cancer cells and increase ROS levels. However, the HIF-1 pathway in tumor cells is triggered by hypoxia, leading to treatment resistance. Cancer cells enhance chemo-drug efflux, perform DNA repair, block cell apoptosis, and alter cell metabolism in response to chemotherapy resistance mediated by the HIF pathway. In addition, angiogenesis and increased blood flow, which enhance cancer cell survival, produce radiation resistance. Therefore, the combination of HIF inhibitor therapy with chemotherapy, radiation, and targeted therapy has several synergistic effects by reversing the resistance via the HIF route. Akt: Protein kinase B; Bcl 2: B-cell lymphoma 2; Caspase 9: Caspase 9 (Cysteine–aspartic acid protease 9); 5-FU: 5-Fluorouracil; COOP: Cooperative protein; Cyt C: Cytochrome c; EPO: Erythropoietin; Erk 1/2: Extracellular signal-regulated kinase 1/2; FdUMP: Fluorodeoxyuridine monophosphate; FGF: Fibroblast growth factors; GLUTs: Glucose transporters; HIF-1: Hypoxia-inducible factor-1; HRE: Hypoxia response elements; HIF-1α: Hypoxia-inducible factor-1α; HSP90: Heat shock protein 90; HS 173: HS-173 (a specific PI3K inhibitor compound); IGF1: Insulin-like growth factor 1; LC3: Microtubule-associated protein 1A/1B-light chain 3; ATG: Autophagy-related gene; MEK 1: Mitogen-activated protein kinase 1; mTOR: Mechanistic target of rapamycin; P-gp: P-glycoprotein; mTORC2: Mechanistic target of rapamycin complex 2; P53: Tumor protein p53; PKC: Protein kinase C; PI3K: Phosphoinositol 3-OH kinase; PT 2977: Belzutifan (PT2977, a HIF-2α inhibitor); Raf: Rapidly accelerated fibrosarcoma (RAF proto-oncogene serine/threonine-protein kinase); Ras: Rat sarcoma viral oncogene homolog; ROS: Reactive oxygen species; SN38: 7-ethyl-10-hydroxycamptothecin (active metabolite of irinotecan); TOP1: DNA topoisomerase I; TOP2A: DNA topoisomerase II alpha; VEGF: Vascular endothelial growth factor; p300: E1A binding protein p300 (EP300); VEGFR: Vascular endothelial growth factor receptor; YC 1: YC-1 (3-(5′-hydroxymethyl-2′-furyl)-1-benzyl indazole; a HIF inhibitor compound)
